Disease: Nonprogressive neurodevelopmental disorder with spasticity and transient opisthotonus
KEGG disease H03007
Category: Congenital malformation

Nonprogressive neurodevelopmental disorder with spasticity and transient opisthotonus (NEDSTO) is an autosomal recessive neurologic disorder characterized by mild neurodevelopmental delay, axial muscular hypotonia, spasticity, hypokinesia, and transient opisthotonus, caused by mutations in the Tenascin-R (TNR) gene. TNR is an extracellular matrix molecule involved in neurite outgrowth and neural cell adhesion, proliferation and migration, axonal guidance, myelination, and synaptic plasticity.

## Genes
- TNR (tenascin R)

## Pathways
- Integrin signaling (hsa04518)
- Focal adhesion (hsa04510)
- ECM-receptor interaction (hsa04512)

## Networks
- Integrin signaling (nt06548)

## Parent group
- Neurodevelopmental disorder with movement abnormalities or hypotonia
- Syndromic neurodevelopmental disorder

## Classification
- Human diseases in ICD-11 classification > 20 Developmental anomalies > Multiple developmental anomalies or syndromes > LD20  Syndromes with central nervous system anomalies as a major feature
- Pathway-based classification of diseases > Cellular processes > nt06548  Integrin signaling

## Cross-references
- ICD-11: LD20.Y
- OMIM: 619653

## References
- Wagner M et al. Loss of TNR causes a nonprogressive neurodevelopmental disorder with spasticity and transient opisthotonus. Genet Med 22:1061-1068 (2020) doi:10.1038/s41436-020-0768-7
- Dufresne D et al. Homozygous deletion of Tenascin-R in a patient with intellectual disability. J Med Genet 49:451-4 (2012) doi:10.1136/jmedgenet-2012-100831
